glutathione S-transferase fosA
KEGG ortholog K21253
Symbol: fosA
EC: 2.5.1.18

Functional classification:
- KEGG Orthology (KO) > Brite Hierarchies > Protein families: signaling and cellular processes > Antimicrobial resistance genes
- Enzymes > 2. Transferases > 2.5  Transferring alkyl or aryl groups, other than methyl groups > 2.5.1  Transferring alkyl or aryl groups, other than methyl groups (only sub-subclass identified to date) > 2.5.1.18  glutathione transferase
- Antimicrobial resistance genes > Gene variants > Fosfomycin resistance genes > Transferases

Genes in model organisms:
- Pseudomonas aeruginosa PAO1: PA1129

Cross-references:
- COG: COG0346

References:
- Beharry Z and Palzkill T. Functional analysis of active site residues of the fosfomycin resistance enzyme FosA from Pseudomonas aeruginosa. J Biol Chem 280:17786-91 (2005) doi:10.1074/jbc.M501052200
